MNXR201106: reaction in the MetaNetX namespace

Reaction: a (2R)-2-hydroperoxy fatty acid = CO2 + a fatty aldehyde + H2O
Not balanced or not checked.
Compounds:
- a (2R)-2-hydroperoxy fatty acid (MNXM1133145; chebi:147340), C2H2O4*, charge -1, SMILES [*][C@@H](OO)C(=O)[O-]
- CO2 (MNXM13; chebi:16526), CO2, charge 0, SMILES O=C=O
- a fatty aldehyde (MNXM53135; chebi:35746), CHO*, charge 0, SMILES [*]C=O
- H2O (WATER; mnx:WATER), H2O, charge 0, SMILES [H]O[H]

The same reaction in each source database:
- Rhea 68476: a (2R)-2-hydroperoxy fatty acid + H(+) = a fatty aldehyde + CO2 + H2O
